Relations of Homo sapiens LINC01683 in Comparative Toxicogenomics Database, through Pathway Commons

LINC01683 is affected by Aflatoxin B2 alpha [PMID 30157460]; aflatoxin B1 [PMID 30157460].